Organisms with evidence: Camellia sinensis
Source: MetaCyc

Reaction steps:
1. UDP-α-D-glucose + geraniol => geranyl β-D-glucopyranoside + UDP + H+ (EC 2.4.1.-)
   enzyme: geraniol glucosyltransferase [Camellia sinensis], encoded by 85K11 (W6JQJ7)
2. geranyl β-D-glucopyranoside + UDP-α-D-xylose => geranyl 6-O-β-D-xylopyranosyl-β-D-glucopyranoside + UDP + H+ (EC 2.4.1.-)
   enzyme: geraniol glucoside 6'-O-xylosyltransferase [Camellia sinensis], encoded by 94P1 (W6JNP4)

Genes (2): 85K11, 94P1

The pathway described above is: geranyl β-primeveroside biosynthesis

Identifier: PWY-7697
Synonyms: geranyl β-primeveroside biosynthesis
Pathway class: Aroma Compound Biosynthesis; Monoterpenoid Biosynthesis
Linked pathways: geraniol -> geraniol and geranial biosynthesis; geranyl 6-O-β-D-xylopyranosyl-β-D-glucopyranoside -> tea aroma glycosidic precursor bioactivation
Expected taxonomic range: Theaceae
Expected taxonomic range: Theaceae
